Category: Osteogenesis imperfecta
Organism: Homo sapiens
Source: UniProt keyword, keyword

Members (27):
1. ANO5, BMP1, CCDC134, COL1A1, COL1A2, CREB3L1, CRTAP, FKBP10, IFITM5, KDELR2, LRP5, MBTPS2, MESD, P3H1, P4HB, PHLDB1, PLOD2, PPIB, SEC24D, SERPINF1, SERPINH1, SP7, SPARC, SPG7, TENT5A, TMEM38B, WNT1